Cyclin D1-CDK4 complex
Organism: Rattus norvegicus
Complex Portal accession: CPX-2075
Assembly: Heterodimer

Required for G1 to S phase transition of the mitotic cell cycle. Phosphorylation of Rb proteins by cyclin D:CDK4 complexes leads to their partial inactivation which allows transcription of E2F-controlled genes such as cyclin E1, which activates the downstream Cdk2 kinase. Complex formation enables substrate binding to the kinase, leads to a rearrangement of the catalytic site and exposes Thr-172 of CDK4 for phosphorylation and subsequent activation.

Gene Ontology: cyclin D1-CDK4 complex (GO:0097128); G1/S transition of mitotic cell cycle (GO:0000082); cyclin-dependent protein serine/threonine kinase activity (GO:0004693)

Components:
1. Cdk4 (Cyclin-dependent kinase 4, UniProt P35426), 1 copy
2. Ccnd1 (G1/S-specific cyclin-D1, UniProt P39948), 1 copy

EC: 2.7.11.22
Evidence: biological system reconstruction evidence based on orthology evidence used in manual assertion (ECO:0005544)